Organism: Homo sapiens

Regulation collected from pathway and interaction resources:
1. CHEK2 (Serine/threonine-protein kinase Chk2) activates [this gene product] [SIGNOR; PMID 22682245]
2. Signalling regulators without a cited paper, each activates [this gene product]: PCNA+POLD1+POLD2+POLD3+POLD4 [KEGG-MEDICUS]

Intercellular roles and location: intracellular

Target: DNA2
Identifier: P51530
Protein name: DNA replication ATP-dependent helicase/nuclease DNA2